Pathway figure: KEGG pathway enriched by differentially expressed proteins
Paper: ITRAQ-based quantitative proteomic analysis of Fusarium moniliforme (Fusarium verticillioides) in response to Phloridzin inducers. Rong Zhang, et al. Proteome Sci. 2021;19:2. PMC7807804, F5

Caption: KEGG pathway enriched by differentially expressed proteins. Blue box nodes indicate down regulation and red box nodes indicate up regulation
